Compound: N1-(3,4-Dihydroxybenzoyl)-N8-citryl spermidine
KEGG compound C20952
Also called: 3,4-Dihydroxybenzoyl-citryl-spermidine

[Properties]
- Formula: C20H29N3O9
- Exact mass: 455.1904
- Mol weight: 455.46

[Reactions]
- N-Citryl-spermidine + 3,4-Dihydroxybenzoyl-[aryl-carrier protein] <=> N1-(3,4-Dihydroxybenzoyl)-N8-citryl spermidine + Aryl-carrier protein (R12597)
- N1-(3,4-Dihydroxybenzoyl)-N8-citryl spermidine + Spermidine + ATP <=> N1-(3,4-Dihydroxybenzoyl)-N8,N'8-citryl-bis(spermidine) + AMP + Diphosphate (R12599, EC 6.3.2.-)

[Pathways]
- Biosynthesis of various siderophores (map00975)
- Metabolic pathways (map01100)
- Biosynthesis of secondary metabolites (map01110)

[Modules]
- Petrobactin biosynthesis, spermidine => petrobactin (M01060)

[Cross-references]
- PubChem: 405226294
